Reaction: a 2'-deoxyribonucleoside 5'-phosphate (MNXM6057) + a nucleoside (MNXM730839) = a 2'-deoxyribonucleoside (MNXM734511) + a nucleoside 5'-phosphate (MNXM737907)
Not balanced or not checked.

The same reaction in each source database:
- MetaCyc: a nucleoside 5'-monophosphate + a 2'-deoxyribonucleoside => a nucleoside + a 2'-deoxyribonucleoside 5'-monophosphate

Names: nucleoside phosphotransferase
EC numbers: 2.7.1.77 (nucleoside phosphotransferase)
Source identifiers: MetaCyc NUCLEOSIDE-PHOSPHOTRANSFERASE-RXN
MetaNetX MNXR116097
